4-diphenylacetoxy-1,1-dimethylpiperidinium
organism not stated, Comparative Toxicogenomics Database, MeSH C042375

4-diphenylacetoxy-1,1-dimethylpiperidinium results in decreased activity of protein:
- CHRM1, CHRM3 (PMID 15115163)

Interactions in context:
- 4-diphenylacetoxy-1,1-dimethylpiperidinium binds to and results in decreased activity of CHRM1 protein (PMID 11689195)
- 4-diphenylacetoxy-1,1-dimethylpiperidinium binds to and results in decreased activity of CHRM3 protein (PMID 10353596, 11689195, 15251036)
